USP21 (ubiquitin specific peptidase 21)
Signalling relations curated in SPIKE. Organism: Homo sapiens.

- Interacts with: EXOSC10 (Y2H) [PMID 15231747, 17145710]